Kctd8 (MGI:MGI:2443804)
GO-CAM causal activity model. Organism: Mus musculus.

Annotated activities:
- Kctd8 acts causally upstream of or within regulation of G protein-coupled receptor signaling pathway (occurs in CNS neuron (sensu Vertebrata); occurs in hippocampus) [genetic interaction: PMID 20400944]
- Kctd8 has no recorded molecular function [no data found: GO_REF:0000015]
Other statements:
- Kctd8 (part of signaling receptor complex (part of brain)) [direct assay: PMID 20400944]